MNXR199842: reaction in the MetaNetX namespace

Reaction: D-glycero-D-galacto-heptose 7-phosphate (MNXM1559744) = D-sedoheptulose 7-phosphate (MNXM733314)
Mass and charge balanced.
EC numbers: 5.3.1

The same reaction in each source database:
- MetaCyc RXN-23154: D-sedoheptulose 7-phosphate => D-glycero-D-galacto-heptose 7-phosphate
